MNXR111939: R08394

Reaction: (2E)-geranyl diphosphate = neral
Not balanced or not checked.
Compounds:
- (2E)-geranyl diphosphate (MNXM100; chebi:58057), C10H17O7P2, charge -3, SMILES CC(C)=CCC/C(C)=C/COP(=O)([O-])OP(=O)([O-])[O-]
- neral (MNXM1368414; chebi:29020), C10H16O, charge 0, SMILES CC(C)=CCC/C(C)=C\C=O

The same reaction in each source database:
- KEGG R08394: Geranyl diphosphate <=> cis-Citral
- ModelSEED rxn11904 (R08394): Geranyldiphosphate = Neral
